D-glycero-D-manno-heptose 7-phosphate biosynthesis in Mycobacterium bovis (strain ATCC BAA-935 / AF2122/97)

Class: Carbohydrate biosynthesis

Sub-pathway: D-glycero-alpha-D-manno-heptose 7-phosphate and D-glycero-beta-D-manno-heptose 7-phosphate from sedoheptulose 7-phosphate
Step 1 of 1: Phosphoheptose isomerase, gene gmhA (BQ2027_MB0117), UniProt P0A605, EC 5.3.1.28
  2 D-sedoheptulose 7-phosphate = D-glycero-alpha-D-manno-heptose 7-phosphate + D-glycero-beta-D-manno-heptose 7-phosphate [RHEA:27489]
  Cofactors: Zn(2+)
  Location: Cytoplasm
  Function: Catalyzes the isomerization of sedoheptulose 7-phosphate in D-glycero-D-manno-heptose 7-phosphate.
  Evidence for the pathway: by sequence model
